Pathway: D-alanine biosynthesis
Organism: Yersinia pestis

Class: Amino-acid biosynthesis

Sub-pathway: D-alanine from L-alanine
Step 1 of 1: Alanine racemase, gene alr (YPO0321), UniProt Q8ZJ10, EC 5.1.1.1
  L-alanine = D-alanine [RHEA:20249]
  Cofactors: pyridoxal 5'-phosphate
  Evidence for the pathway: by sequence model
